Type: protein
Organism: Homo sapiens

Targets:
[this protein] destabilizes PIGO (indirect). PMID 15632136
[this protein] stabilizes PIGG by binding. PMID 15632136

Regulator: PIGF
Identifier: Q07326
Protein name: GPI ethanolamine phosphate transferase, stabilizing subunit